# TSG101
Type: protein
Organism: Homo sapiens
Identifier: Q99816
Protein name: Tumor susceptibility gene 101 protein

Curated causal relations that act on it:
- MGRN1 (E3 ubiquitin-protein ligase MGRN1) up-regulates the activity of TSG101 by monoubiquitination.
  Evidence (PMID 17229889; Homo sapiens, HeLa cell): In the present study, we identified the first substrate of the Mahogunin E3 ubiquitin–protein ligase: TSG101, a key component of the endosomal sorting ESCRT machinery.We find that Mahogunin interacts with the ubiquitin E2 variant (UEV) domain of TSG101 via its PSAP motif and that it catalyzes monoubiquitylation of TSG101 both in vivo and in vitro. Consistent with the results of the biochemical characterization and subcellular localization studies of Mahogunin, our functional studies provide direct evidence that Mahogunin plays an essential role in regulation of endosome-to-lysosome trafficking. We found that siRNA-mediated depletion of Mahogunin in HeLa cells causes enlargement and clustering of EEA1-positive endosomes and LAMP2-positive late endosomes/lysosomes (Figure 8B) and inhibits the endosomal trafficking of internalized EGF–EGFR complexes to lysosomes for degradation (Figures 9 and and10,10, A and B). These results are strikingly similar to the phenotypes that resulted from depletion of TSG101
- LRSAM1 (E3 ubiquitin-protein ligase LRSAM1) down-regulates the quantity of TSG101 by monoubiquitination.
  Evidence (PMID 15256501; Homo sapiens, HEK-293 cell): Tal increases ubiquitylation of Tsg101 and affects its solubility in a RING- and PTAP-dependent manner. Tal-mediated ubiquitylation of Tsg101 inactivates this sorting function and concomitantly translocates Tsg101 from relatively insoluble membrane subdomains. Presumably, the coordinated action of Tal and a deubiquitylation enzyme (DUB) enables recycling of Tsg101 and reloading of cargo.
- TAL1 (T-cell acute lymphocytic leukemia protein 1) destabilizes TSG101 by polyubiquitination.
  Evidence (PMID 17229889; Homo sapiens, HeLa cell): These data suggest that Tal mediates polyubiquitylation of the lysine residues in the VPS28-binding region of TSG101, leading to subsequent degradation of TSG101.